Organism: Escherichia coli K-12 MG1655
Specific function: May be part of a multicomponent oxygenase involved in phenylacetyl-CoA hydroxylation

## Reactions
Phenylacetyl-CoA + Oxygen + NADPH + Hydrogen ion <=> 2-(1,2-Epoxy-1,2-dihydrophenyl)acetyl-CoA + Water + NADP

## Metabolites
2-(1,2-Epoxy-1,2-dihydrophenyl)acetyl-CoA; Hydrogen ion; NADP; NADPH; Oxygen; Phenylacetyl-CoA; Water

## References
PMID 9278503, PMID 10766858, PMID 9748275, PMID 16738553

Protein: Phenylacetic acid degradation protein paaD (paaD, b1391, UniProt P76080)